Left side:
- terminolic acid 28-O-beta-D-glucoside [terminolic acid 28-O-β-D-glucoside]: CHEBI:234055; formula C36H58O11, charge 0; SMILES CC1(C)CC[C@]2(C(=O)O[C@@H]3O[C@H](CO)[C@@H](O)[C@H](O)[C@H]3O)CC[C@]3(C)C(=CC[C@@H]4[C@@]5(C)C[C@@H](O)[C@H](O)[C@@](C)(CO)[C@@H]5[C@H](O)C[C@]43C)[C@@H]2C1
- UDP-alpha-D-glucose [UDP-α-D-glucose(2−)]: CHEBI:58885; formula C15H22N2O17P2, charge -2; SMILES O=c1ccn([C@@H]2O[C@H](COP(=O)([O-])OP(=O)([O-])O[C@H]3O[C@H](CO)[C@@H](O)[C@H](O)[C@H]3O)[C@@H](O)[C@H]2O)c(=O)[nH]1
Right side:
- terminolic acid 28-O-[beta-D-glucosyl-(1->6)-beta-D-glucoside] [terminolic acid 28-O-[β-D-glucosyl-(1→6)-β-D-glucoside]]: CHEBI:234057; formula C42H68O16, charge 0; SMILES CC1(C)CC[C@]2(C(=O)O[C@@H]3O[C@H](CO[C@@H]4O[C@H](CO)[C@@H](O)[C@H](O)[C@H]4O)[C@@H](O)[C@H](O)[C@H]3O)CC[C@]3(C)C(=CC[C@@H]4[C@@]5(C)C[C@@H](O)[C@H](O)[C@@](C)(CO)[C@@H]5[C@H](O)C[C@]43C)[C@@H]2C1
- UDP [UDP(3−)]: CHEBI:58223; formula C9H11N2O12P2, charge -3; SMILES O=c1ccn([C@@H]2O[C@H](COP(=O)([O-])OP(=O)([O-])[O-])[C@@H](O)[C@H]2O)c(=O)[nH]1
- H(+) [hydron]: CHEBI:15378; formula H, charge 1; SMILES [H+]
Reaction SMILES (left to right): [H][C@]12CC=C3[C@]4([H])CC(C)(C)CC[C@]4(C(=O)O[C@@H]4O[C@H](CO)[C@@H](O)[C@H](O)[C@H]4O)CC[C@@]3(C)[C@]1(C)C[C@@H](O)[C@]1([H])[C@]2(C)C[C@@H](O)[C@H](O)[C@@]1(C)CO.O=C1C=CN([C@@H]2O[C@H](COP(=O)([O-])OP(=O)([O-])O[C@H]3O[C@H](CO)[C@@H](O)[C@H](O)[C@H]3O)[C@@H](O)[C@H]2O)C(=O)N1>>[H][C@]12CC=C3[C@]4([H])CC(C)(C)CC[C@]4(C(=O)O[C@@H]4O[C@H](CO[C@@H]5O[C@H](CO)[C@@H](O)[C@H](O)[C@H]5O)[C@@H](O)[C@H](O)[C@H]4O)CC[C@@]3(C)[C@]1(C)C[C@@H](O)[C@]1([H])[C@]2(C)C[C@@H](O)[C@H](O)[C@@]1(C)CO.O=C1C=CN([C@@H]2O[C@H](COP(=O)([O-])OP(=O)([O-])[O-])[C@@H](O)[C@H]2O)C(=O)N1.[H+]
Status: approved, chemically balanced.

Literature: PMID:40215734

These participants make up RHEA:84955: terminolic acid 28-O-beta-D-glucoside + UDP-alpha-D-glucose = terminolic acid 28-O-[beta-D-glucosyl-(1->6)-beta-D-glucoside] + UDP + H(+)
